# Plxna1+Kdr
Organism: Mus musculus

Ligands in cell-cell communication lists:
Sema6d (Semaphorin-6D): listed by CellChatDB v2; SEMA6 signalling; cell-cell contact; PMID 22325954